Regulon: LldR regulon
Organism: Marinobacter sp. ELB17
Source: RegPrecise 3
Regulator type: Transcription factor
Regulation mode: repressor
Size: 3 genes in 2 operons
Method: comparative genomics reconstruction; positions are relative to the first gene's start codon
Biological process: Lactate utilization
Effector: L-lactate
Regulator family: GntR/Others
Regulator locus tag: MELB17_00875
Regulog: LldR - Oceanospirillales/Alteromonadales

Regulated operons:
- lldR. Sites: AATTGGTAATACCAATT at -167 (score 6.3); AATTGGTCTTACCAAAG at -26 (score 5.3). Genes: lldR (MELB17_00875): Lactate-responsive regulator LldR, GntR family.
- lldD-dld. Sites: CTTTGGTAAGACCAATT at -516 (score 4.9); AATTGGTATTACCAATT at -375 (score 6.4). Genes: lldD (MELB17_00880): L-lactate dehydrogenase (EC 1.1.2.3); dld (MELB17_00885): D-lactate dehydrogenase.
